Hexokinase-2 (Aldose 1-epimerase, Solyc02g087800.2, UniProt K4BBT6)

Organism: not recorded

Function:
Converts alpha-aldose to the beta-anomer.

Reactions catalysed:
D-Glucose + Adenosine triphosphate => Glucose 6-phosphate + Adenosine diphosphate
α-D-Glucose + Adenosine triphosphate => Glucose 6-phosphate + Adenosine diphosphate
Adenosine triphosphate + β-D-Glucose => Adenosine diphosphate + β-D-Glucose 6-phosphate